# C5a-C6a:C2b+*-*+O6a:C2c+O5a-C2c+O6a
KEGG reaction class RC01338 (atom-type changes at the reaction centre, the different atoms and the matched atoms)

Substrate-product pairs
  6-Oxo-2-hydroxy-7-(4'-chlorophenyl)-3,8,8-trichloroocta-2E,4E,7E-trienoate / 2-(4'-Chlorophenyl)-3,3-dichloropropenoate

Reactions
  6-Oxo-2-hydroxy-7-(4'-chlorophenyl)-3,8,8-trichloroocta-2E,4E,7E-trienoate + H2O <=> 2-(4'-Chlorophenyl)-3,3-dichloropropenoate + 2-Hydroxy-3-chloropenta-2,4-dienoate (R05363)

Pathways
  Dioxin degradation (rn00621)
  Microbial metabolism in diverse environments (rn01120)
  Degradation of aromatic compounds (rn01220)

Orthologs
  2,6-dioxo-6-phenylhexa-3-enoate/TCOA hydrolase [EC:3.7.1.-] (K22677)
